16S rRNA (cytosine(1402)-N(4))-methyltransferase
Rhea reaction RHEA:42928 (part 3 of 4)

- Listeria monocytogenes serotype 4a (strain HCC23): rsmH, Ribosomal RNA small subunit methyltransferase H (B8DH88; by sequence model)
- Listeria monocytogenes serotype 4b (strain CLIP80459): rsmH, Ribosomal RNA small subunit methyltransferase H (C1KWZ4; by sequence model)
- Listeria monocytogenes serotype 4b (strain F2365): rsmH, Ribosomal RNA small subunit methyltransferase H (Q71XX2; by sequence model)
- Listeria monocytogenes serovar 1/2a (strain ATCC BAA-679 / EGD-e): rsmH, Ribosomal RNA small subunit methyltransferase H (Q8Y5L7; by sequence model)
- Listeria welshimeri serovar 6b (strain ATCC 35897 / DSM 20650 / CCUG 15529 / CIP 8149 / NCTC 11857 / SLCC 5334 / V8): rsmH, Ribosomal RNA small subunit methyltransferase H (A0AKE1; by sequence model)
- Lysinibacillus sphaericus (strain C3-41): rsmH, Ribosomal RNA small subunit methyltransferase H (B1HPY0; by sequence model)
- Macrococcoides caseolyticum (strain JCSC5402) (Macrococcus caseolyticus): rsmH, Ribosomal RNA small subunit methyltransferase H (B9EB47; by sequence model)
- Magnetococcus marinus (strain ATCC BAA-1437 / JCM 17883 / MC-1): rsmH, Ribosomal RNA small subunit methyltransferase H (A0L5N9; by sequence model)
- Malacoplasma penetrans (strain HF-2) (Mycoplasma penetrans): rsmH, Ribosomal RNA small subunit methyltransferase H (Q8EW81; by sequence model)
- Mannheimia succiniciproducens (strain KCTC 0769BP / MBEL55E): rsmH, Ribosomal RNA small subunit methyltransferase H (Q65RX8; by sequence model)
- Maricaulis maris (strain MCS10) (Caulobacter maris): rsmH, Ribosomal RNA small subunit methyltransferase H (Q0AMV9; by sequence model)
- Maridesulfovibrio salexigens (strain ATCC 14822 / DSM 2638 / NCIMB 8403 / VKM B-1763) (Desulfovibrio salexigens): rsmH, Ribosomal RNA small subunit methyltransferase H (C6BYH4; by sequence model)
- Marinobacter nauticus (strain ATCC 700491 / DSM 11845 / VT8) (Marinobacter aquaeolei): rsmH, Ribosomal RNA small subunit methyltransferase H (A1U3G6; by sequence model)
- Marinomonas sp. (strain MWYL1): rsmH, Ribosomal RNA small subunit methyltransferase H (A6VYK6; by sequence model)
- Mesomycoplasma conjunctivae (strain ATCC 25834 / NCTC 10147 / HRC/581) (Mycoplasma conjunctivae): rsmH, Ribosomal RNA small subunit methyltransferase H (C5J697; by sequence model)
- Mesomycoplasma hyopneumoniae (strain 232) (Mycoplasma hyopneumoniae): rsmH, Ribosomal RNA small subunit methyltransferase H (Q600P9; by sequence model)
- Mesomycoplasma hyopneumoniae (strain 7448) (Mycoplasma hyopneumoniae): rsmH, Ribosomal RNA small subunit methyltransferase H (Q4A7X8; by sequence model)
- Mesomycoplasma hyopneumoniae (strain J / ATCC 25934 / NCTC 10110) (Mycoplasma hyopneumoniae): rsmH, Ribosomal RNA small subunit methyltransferase H (Q4A9T0; by sequence model)
- Mesoplasma florum (strain ATCC 33453 / NBRC 100688 / NCTC 11704 / L1) (Acholeplasma florum): rsmH, Ribosomal RNA small subunit methyltransferase H (Q6F170; by sequence model)
- Mesorhizobium japonicum (strain LMG 29417 / CECT 9101 / MAFF 303099) (Mesorhizobium loti (strain MAFF 303099)): rsmH, Ribosomal RNA small subunit methyltransferase H (Q98KA5; by sequence model)
- Metamycoplasma arthritidis (strain 158L3-1) (Mycoplasma arthritidis): rsmH, Ribosomal RNA small subunit methyltransferase H (B3PMB4; by sequence model)
- Methylacidiphilum infernorum (isolate V4) (Methylokorus infernorum (strain V4)): rsmH, Ribosomal RNA small subunit methyltransferase H (B3DVX0; by sequence model)
- Methylibium petroleiphilum (strain ATCC BAA-1232 / LMG 22953 / PM1): rsmH, Ribosomal RNA small subunit methyltransferase H (A2SCX7; by sequence model)
- Methylobacillus flagellatus (strain ATCC 51484 / DSM 6875 / VKM B-1610 / KT): rsmH, Ribosomal RNA small subunit methyltransferase H (Q1GYZ3; by sequence model)
- Methylobacterium nodulans (strain LMG 21967 / CNCM I-2342 / ORS 2060): rsmH, Ribosomal RNA small subunit methyltransferase H (B8IMX2; by sequence model)
- Methylobacterium radiotolerans (strain ATCC 27329 / DSM 1819 / JCM 2831 / NBRC 15690 / NCIMB 10815 / 0-1): rsmH, Ribosomal RNA small subunit methyltransferase H (B1LYT9; by sequence model)
- Methylobacterium sp. (strain 4-46): rsmH, Ribosomal RNA small subunit methyltransferase H (B0UFI0; by sequence model)
- Methylocella silvestris (strain DSM 15510 / CIP 108128 / LMG 27833 / NCIMB 13906 / BL2): rsmH, Ribosomal RNA small subunit methyltransferase H (B8ETL4; by sequence model)
- Methylococcus capsulatus (strain ATCC 33009 / NCIMB 11132 / Bath): rsmH, Ribosomal RNA small subunit methyltransferase H (Q604V0; by sequence model)
- Methylorubrum extorquens (strain ATCC 14718 / DSM 1338 / JCM 2805 / NCIMB 9133 / AM1) (Methylobacterium extorquens): rsmH, Ribosomal RNA small subunit methyltransferase H (C5ATZ5; by sequence model)
- Methylorubrum extorquens (strain CM4 / NCIMB 13688) (Methylobacterium extorquens): rsmH, Ribosomal RNA small subunit methyltransferase H (B7KU77; by sequence model)
- Methylorubrum extorquens (strain PA1) (Methylobacterium extorquens): rsmH, Ribosomal RNA small subunit methyltransferase H (A9VW37; by sequence model)
- Methylorubrum populi (strain ATCC BAA-705 / NCIMB 13946 / BJ001) (Methylobacterium populi): rsmH, Ribosomal RNA small subunit methyltransferase H (B1Z8U3; by sequence model)
- Micrococcus luteus (strain ATCC 4698 / DSM 20030 / JCM 1464 / CCM 169 / CCUG 5858 / IAM 1056 / NBRC 3333 / NCIMB 9278 / NCTC 2665 / VKM Ac-2230) (Micrococcus lysodeikticus): rsmH, Ribosomal RNA small subunit methyltransferase H (C5CA38; by sequence model)
- Microcystis aeruginosa (strain NIES-843 / IAM M-2473): rsmH, Ribosomal RNA small subunit methyltransferase H (B0JKS7; by sequence model)
- Moorella thermoacetica (strain ATCC 39073 / JCM 9320): rsmH, Ribosomal RNA small subunit methyltransferase H (Q2RK87; by sequence model)
- Musicola paradisiaca (strain Ech703) (Dickeya paradisiaca) (Dickeya dadantii): rsmH, Ribosomal RNA small subunit methyltransferase H (C6C9K0; by sequence model)
- Mycobacterium avium (strain 104): rsmH, Ribosomal RNA small subunit methyltransferase H (A0QF44; by sequence model)
- Mycobacterium bovis (strain ATCC BAA-935 / AF2122/97): rsmH, Ribosomal RNA small subunit methyltransferase H (P65430; by sequence model)
- Mycobacterium bovis (strain BCG / Pasteur 1173P2): rsmH, Ribosomal RNA small subunit methyltransferase H (A1KKK8; by sequence model)
- Mycobacterium bovis (strain BCG / Tokyo 172 / ATCC 35737 / TMC 1019): rsmH, Ribosomal RNA small subunit methyltransferase H (C1AQ81; by sequence model)
- Mycobacterium leprae (strain Br4923): rsmH, Ribosomal RNA small subunit methyltransferase H (B8ZQP2; by sequence model)
- Mycobacterium leprae (strain TN): rsmH, Ribosomal RNA small subunit methyltransferase H (O69560; by sequence model)
- Mycobacterium marinum (strain ATCC BAA-535 / M): rsmH, Ribosomal RNA small subunit methyltransferase H (B2HGS5; by sequence model)
- Mycobacterium sp. (strain JLS): rsmH, Ribosomal RNA small subunit methyltransferase H (A3Q1M6; by sequence model)
- Mycobacterium sp. (strain KMS): rsmH, Ribosomal RNA small subunit methyltransferase H (A1UI62; by sequence model)
- Mycobacterium sp. (strain MCS): rsmH, Ribosomal RNA small subunit methyltransferase H (Q1B6W3; by sequence model)
- Mycobacterium tuberculosis (strain ATCC 25177 / H37Ra): rsmH, Ribosomal RNA small subunit methyltransferase H (A5U4J2; by sequence model)
- Mycobacterium tuberculosis (strain ATCC 25618 / H37Rv): rsmH, Ribosomal RNA small subunit methyltransferase H (P9WJP1; by sequence model)
- Mycobacterium tuberculosis (strain CDC 1551 / Oshkosh): rsmH, Ribosomal RNA small subunit methyltransferase H (P9WJP0; by sequence model)
- Mycobacterium ulcerans (strain Agy99): rsmH, Ribosomal RNA small subunit methyltransferase H (A0PTJ6; by sequence model)
- Mycobacteroides abscessus (strain ATCC 19977 / DSM 44196 / CCUG 20993 / CIP 104536 / JCM 13569 / NCTC 13031 / TMC 1543 / L948) (Mycobacterium abscessus): rsmH, Ribosomal RNA small subunit methyltransferase H (B1MP29; by sequence model)
- Mycolicibacterium gilvum (strain PYR-GCK) (Mycobacterium gilvum (strain PYR-GCK)): rsmH, Ribosomal RNA small subunit methyltransferase H (A4TBF6; by sequence model)
- Mycolicibacterium paratuberculosis (strain ATCC BAA-968 / K-10) (Mycobacterium paratuberculosis): rsmH, Ribosomal RNA small subunit methyltransferase H (P62474; by sequence model)
- Mycolicibacterium smegmatis (strain ATCC 700084 / mc(2)155) (Mycobacterium smegmatis): rsmH, Ribosomal RNA small subunit methyltransferase H (A0R024; by sequence model)
- Mycolicibacterium vanbaalenii (strain DSM 7251 / JCM 13017 / BCRC 16820 / KCTC 9966 / NRRL B-24157 / PYR-1) (Mycobacterium vanbaalenii): rsmH, Ribosomal RNA small subunit methyltransferase H (A1TAX6; by sequence model)
- Mycoplasma capricolum subsp. capricolum (strain California kid / ATCC 27343 / NCTC 10154): rsmH, Ribosomal RNA small subunit methyltransferase H (Q2SS95; by sequence model)
- Mycoplasma mobile (strain ATCC 43663 / 163K / NCTC 11711) (Mesomycoplasma mobile): rsmH, Ribosomal RNA small subunit methyltransferase H (Q6KHR2; by sequence model)
- Mycoplasma mycoides subsp. mycoides SC (strain CCUG 32753 / NCTC 10114 / PG1): rsmH, Ribosomal RNA small subunit methyltransferase H (P62473; by sequence model)
- Mycoplasmoides gallisepticum (strain R(low / passage 15 / clone 2)) (Mycoplasma gallisepticum): rsmH, Ribosomal RNA small subunit methyltransferase H (Q7NB79; by sequence model)
- Mycoplasmoides genitalium (strain ATCC 33530 / DSM 19775 / NCTC 10195 / G37) (Mycoplasma genitalium): rsmH, Ribosomal RNA small subunit methyltransferase H (P47464; by sequence model)
- Mycoplasmoides pneumoniae (strain ATCC 29342 / M129 / Subtype 1) (Mycoplasma pneumoniae): rsmH, Ribosomal RNA small subunit methyltransferase H (P75466; by sequence model)
- Mycoplasmopsis agalactiae (strain NCTC 10123 / CIP 59.7 / PG2) (Mycoplasma agalactiae): rsmH, Ribosomal RNA small subunit methyltransferase H (A5IYG2; by sequence model)
- Mycoplasmopsis pulmonis (strain UAB CTIP) (Mycoplasma pulmonis): rsmH, Ribosomal RNA small subunit methyltransferase H (Q98Q75; by sequence model)
- Mycoplasmopsis synoviae (strain 53) (Mycoplasma synoviae): rsmH, Ribosomal RNA small subunit methyltransferase H (Q4A667; by sequence model)
- Myxococcus xanthus (strain DK1622): rsmH, Ribosomal RNA small subunit methyltransferase H (Q1D0S2; by sequence model)
- Natranaerobius thermophilus (strain ATCC BAA-1301 / DSM 18059 / JW/NM-WN-LF): rsmH, Ribosomal RNA small subunit methyltransferase H (B2A2G4; by sequence model)
- Nautilia profundicola (strain ATCC BAA-1463 / DSM 18972 / AmH): rsmH, Ribosomal RNA small subunit methyltransferase H (B9L9G3; by sequence model)
- Neisseria gonorrhoeae (strain ATCC 700825 / FA 1090): rsmH, Ribosomal RNA small subunit methyltransferase H (Q5F6K7; by sequence model)
- Neisseria gonorrhoeae (strain NCCP11945): rsmH, Ribosomal RNA small subunit methyltransferase H (B4RQD7; by sequence model)
- Neisseria meningitidis serogroup A / serotype 4A (strain DSM 15465 / Z2491): rsmH, Ribosomal RNA small subunit methyltransferase H (Q9JSY9; by sequence model)
- Neisseria meningitidis serogroup B (strain ATCC BAA-335 / MC58): rsmH, Ribosomal RNA small subunit methyltransferase H (Q9K0Z0; by sequence model)
- Neisseria meningitidis serogroup C (strain 053442): rsmH, Ribosomal RNA small subunit methyltransferase H (A9M2I4; by sequence model)
- Neisseria meningitidis serogroup C / serotype 2a (strain ATCC 700532 / DSM 15464 / FAM18): rsmH, Ribosomal RNA small subunit methyltransferase H (A1KVM4; by sequence model)
- Nitratidesulfovibrio vulgaris (strain ATCC 29579 / DSM 644 / CCUG 34227 / NCIMB 8303 / VKM B-1760 / Hildenborough) (Desulfovibrio vulgaris): rsmH, Ribosomal RNA small subunit methyltransferase H (P62470; by sequence model)
- Nitratidesulfovibrio vulgaris (strain DP4) (Desulfovibrio vulgaris): rsmH, Ribosomal RNA small subunit methyltransferase H (A1VBE0; by sequence model)
- Nitratidesulfovibrio vulgaris (strain DSM 19637 / Miyazaki F) (Desulfovibrio vulgaris): rsmH, Ribosomal RNA small subunit methyltransferase H (B8DP86; by sequence model)
- Nitratiruptor sp. (strain SB155-2): rsmH, Ribosomal RNA small subunit methyltransferase H (A6Q3T0; by sequence model)
- Nitrobacter hamburgensis (strain DSM 10229 / NCIMB 13809 / X14): rsmH, Ribosomal RNA small subunit methyltransferase H (Q1QNV1; by sequence model)
- Nitrobacter winogradskyi (strain ATCC 25391 / DSM 10237 / CIP 104748 / NCIMB 11846 / Nb-255): rsmH, Ribosomal RNA small subunit methyltransferase H (Q3STT6; by sequence model)
- Nitrosococcus oceani (strain ATCC 19707 / BCRC 17464 / JCM 30415 / NCIMB 11848 / C-107): rsmH, Ribosomal RNA small subunit methyltransferase H (Q3J781; by sequence model)
- Nitrosomonas europaea (strain ATCC 19718 / CIP 103999 / KCTC 2705 / NBRC 14298): rsmH, Ribosomal RNA small subunit methyltransferase H (Q82VT1; by sequence model)
- Nitrosomonas eutropha (strain DSM 101675 / C91 / Nm57): rsmH, Ribosomal RNA small subunit methyltransferase H (Q0AJD3; by sequence model)
- Nitrosospira multiformis (strain ATCC 25196 / NCIMB 11849 / C 71): rsmH, Ribosomal RNA small subunit methyltransferase H (Q2Y630; by sequence model)
- Nocardia farcinica (strain IFM 10152): rsmH, Ribosomal RNA small subunit methyltransferase H (Q5YYY7; by sequence model)
- Nocardioides sp. (strain ATCC BAA-499 / JS614): rsmH, Ribosomal RNA small subunit methyltransferase H (A1SL88; by sequence model)
- Nostoc punctiforme (strain ATCC 29133 / PCC 73102): rsmH, Ribosomal RNA small subunit methyltransferase H (B2J183; by sequence model)
- Nostoc sp. (strain PCC 7120 / SAG 25.82 / UTEX 2576): rsmH, Ribosomal RNA small subunit methyltransferase H (Q8YRT9; by sequence model)
- Novosphingobium aromaticivorans (strain ATCC 700278 / DSM 12444 / CCUG 56034 / CIP 105152 / NBRC 16084 / F199): rsmH, Ribosomal RNA small subunit methyltransferase H (Q2G9A3; by sequence model)
- Oceanobacillus iheyensis (strain DSM 14371 / CIP 107618 / JCM 11309 / KCTC 3954 / HTE831): rsmH, Ribosomal RNA small subunit methyltransferase H (Q8ER53; by sequence model)
- Oenococcus oeni (strain ATCC BAA-331 / PSU-1): rsmH, Ribosomal RNA small subunit methyltransferase H (Q04ES5; by sequence model)
- Oleidesulfovibrio alaskensis (strain ATCC BAA-1058 / DSM 17464 / G20) (Desulfovibrio alaskensis): rsmH, Ribosomal RNA small subunit methyltransferase H (Q313R1; by sequence model)
- Onion yellows phytoplasma (strain OY-M): rsmH, Ribosomal RNA small subunit methyltransferase H (P60397; by sequence model)
- Opitutus terrae (strain DSM 11246 / JCM 15787 / PB90-1): rsmH, Ribosomal RNA small subunit methyltransferase H (B1ZU25; by sequence model)
- Orientia tsutsugamushi (strain Boryong) (Rickettsia tsutsugamushi): rsmH, Ribosomal RNA small subunit methyltransferase H (A5CD85; by sequence model)
- Orientia tsutsugamushi (strain Ikeda) (Rickettsia tsutsugamushi): rsmH, Ribosomal RNA small subunit methyltransferase H (B3CVD8; by sequence model)
- Paenarthrobacter aurescens (strain TC1): rsmH, Ribosomal RNA small subunit methyltransferase H (A1R5F0; by sequence model)
- Paenibacillus sp. (strain JDR-2): rsmH, Ribosomal RNA small subunit methyltransferase H (C6D563; by sequence model)
- Parabacteroides distasonis (strain ATCC 8503 / DSM 20701 / CIP 104284 / JCM 5825 / NCTC 11152): rsmH, Ribosomal RNA small subunit methyltransferase H (A6LEV0; by sequence model)
- Paraburkholderia phymatum (strain DSM 17167 / CIP 108236 / LMG 21445 / STM815) (Burkholderia phymatum): rsmH, Ribosomal RNA small subunit methyltransferase H (B2JHG8; by sequence model)
- Paraburkholderia phytofirmans (strain DSM 17436 / LMG 22146 / PsJN) (Burkholderia phytofirmans): rsmH, Ribosomal RNA small subunit methyltransferase H (B2SYY3; by sequence model)
- Paraburkholderia xenovorans (strain LB400): rsmH, Ribosomal RNA small subunit methyltransferase H (Q13TY4; by sequence model)
- Paracidovorax citrulli (strain AAC00-1) (Acidovorax citrulli): rsmH, Ribosomal RNA small subunit methyltransferase H (A1TKC3; by sequence model)
- Paracoccus denitrificans (strain Pd 1222): rsmH, Ribosomal RNA small subunit methyltransferase H (A1AZK1; by sequence model)
- Parafrankia sp. (strain EAN1pec): rsmH, Ribosomal RNA small subunit methyltransferase H (A8KZA9; by sequence model)
- Paramagnetospirillum magneticum (strain ATCC 700264 / AMB-1) (Magnetospirillum magneticum): rsmH, Ribosomal RNA small subunit methyltransferase H (Q2W0I1; by sequence model)
- Parasynechococcus marenigrum (strain WH8102): rsmH, Ribosomal RNA small subunit methyltransferase H (Q7U3X9; by sequence model)
- Parvibaculum lavamentivorans (strain DS-1 / DSM 13023 / NCIMB 13966): rsmH, Ribosomal RNA small subunit methyltransferase H (A7HVT9; by sequence model)
- Pasteurella multocida (strain Pm70): rsmH, Ribosomal RNA small subunit methyltransferase H (Q9CPB4; by sequence model)
- Pectobacterium atrosepticum (strain SCRI 1043 / ATCC BAA-672) (Erwinia carotovora subsp. atroseptica): rsmH, Ribosomal RNA small subunit methyltransferase H (Q6D0H5; by sequence model)
- Pectobacterium carotovorum subsp. carotovorum (strain PC1): rsmH, Ribosomal RNA small subunit methyltransferase H (C6DEV1; by sequence model)
- Pediococcus pentosaceus (strain ATCC 25745 / CCUG 21536 / LMG 10740 / 183-1w): rsmH, Ribosomal RNA small subunit methyltransferase H (Q03EX7; by sequence model)
- Pelagibacter ubique (strain HTCC1062): rsmH, Ribosomal RNA small subunit methyltransferase H (Q4FPN5; by sequence model)
- Pelobacter propionicus (strain DSM 2379 / NBRC 103807 / OttBd1): rsmH, Ribosomal RNA small subunit methyltransferase H (A1AU69; by sequence model)
- Pelodictyon phaeoclathratiforme (strain DSM 5477 / BU-1): rsmH, Ribosomal RNA small subunit methyltransferase H (B4SHF1; by sequence model)
- Pelotomaculum thermopropionicum (strain DSM 13744 / JCM 10971 / SI): rsmH, Ribosomal RNA small subunit methyltransferase H (A5D113; by sequence model)
- Persephonella marina (strain DSM 14350 / EX-H1): rsmH, Ribosomal RNA small subunit methyltransferase H (C0QP68; by sequence model)
- Petrotoga mobilis (strain DSM 10674 / SJ95): rsmH, Ribosomal RNA small subunit methyltransferase H (A9BHH9; by sequence model)
- Phenylobacterium zucineum (strain HLK1): rsmH, Ribosomal RNA small subunit methyltransferase H (B4RFS8; by sequence model)
- Phocaeicola vulgatus (strain ATCC 8482 / DSM 1447 / JCM 5826 / CCUG 4940 / NBRC 14291 / NCTC 11154) (Bacteroides vulgatus): rsmH, Ribosomal RNA small subunit methyltransferase H (A6L078; by sequence model)
- Photobacterium profundum (strain SS9): rsmH, Ribosomal RNA small subunit methyltransferase H (P62475; by sequence model)
- Photorhabdus laumondii subsp. laumondii (strain DSM 15139 / CIP 105565 / TT01) (Photorhabdus luminescens subsp. laumondii): rsmH, Ribosomal RNA small subunit methyltransferase H (Q7N139; by sequence model)
- Phytoplasma australiense: rsmH, Ribosomal RNA small subunit methyltransferase H (B1V910; by sequence model)
- Phytoplasma mali (strain AT): rsmH, Ribosomal RNA small subunit methyltransferase H (B3R0Q2; by sequence model)
- Picosynechococcus sp. (strain ATCC 27264 / PCC 7002 / PR-6) (Agmenellum quadruplicatum): rsmH, Ribosomal RNA small subunit methyltransferase H (B1XP73; by sequence model)
- Polaromonas naphthalenivorans (strain CJ2): rsmH, Ribosomal RNA small subunit methyltransferase H (A1VSU4; by sequence model)
- Polaromonas sp. (strain JS666 / ATCC BAA-500): rsmH, Ribosomal RNA small subunit methyltransferase H (Q12EM3; by sequence model)
- Polynucleobacter asymbioticus (strain DSM 18221 / CIP 109841 / QLW-P1DMWA-1) (Polynucleobacter necessarius subsp. asymbioticus): rsmH, Ribosomal RNA small subunit methyltransferase H (A4SV66; by sequence model)
- Polynucleobacter necessarius subsp. necessarius (strain STIR1): rsmH, Ribosomal RNA small subunit methyltransferase H (B1XT01; by sequence model)
- Porphyromonas gingivalis (strain ATCC 33277 / DSM 20709 / CIP 103683 / JCM 12257 / NCTC 11834 / 2561): rsmH, Ribosomal RNA small subunit methyltransferase H (B2RIE4; by sequence model)
- Porphyromonas gingivalis (strain ATCC BAA-308 / W83): rsmH, Ribosomal RNA small subunit methyltransferase H (Q7MWN0; by sequence model)
- Prochlorococcus marinus (strain AS9601): rsmH, Ribosomal RNA small subunit methyltransferase H (A2BNW6; by sequence model)
- Prochlorococcus marinus (strain MIT 9211): rsmH, Ribosomal RNA small subunit methyltransferase H (A9BD32; by sequence model)
- Prochlorococcus marinus (strain MIT 9215): rsmH, Ribosomal RNA small subunit methyltransferase H (A8G2H7; by sequence model)
- Prochlorococcus marinus (strain MIT 9301): rsmH, Ribosomal RNA small subunit methyltransferase H (A3PAN9; by sequence model)
- Prochlorococcus marinus (strain MIT 9303): rsmH, Ribosomal RNA small subunit methyltransferase H (A2CD93; by sequence model)
- Prochlorococcus marinus (strain MIT 9312): rsmH, Ribosomal RNA small subunit methyltransferase H (Q31D10; by sequence model)
- Prochlorococcus marinus (strain MIT 9313): rsmH, Ribosomal RNA small subunit methyltransferase H (Q7V4B2; by sequence model)
- Prochlorococcus marinus (strain MIT 9515): rsmH, Ribosomal RNA small subunit methyltransferase H (A2BUE8; by sequence model)
- Prochlorococcus marinus (strain NATL1A): rsmH, Ribosomal RNA small subunit methyltransferase H (A2C000; by sequence model)
- Prochlorococcus marinus (strain NATL2A): rsmH, Ribosomal RNA small subunit methyltransferase H (Q46HK1; by sequence model)
- Prochlorococcus marinus (strain SARG / CCMP1375 / SS120): rsmH, Ribosomal RNA small subunit methyltransferase H (Q7VE18; by sequence model)
- Prochlorococcus marinus subsp. pastoris (strain CCMP1986 / NIES-2087 / MED4): rsmH, Ribosomal RNA small subunit methyltransferase H (Q7V3B1; by sequence model)
- Prosthecochloris aestuarii (strain DSM 271 / SK 413): rsmH, Ribosomal RNA small subunit methyltransferase H (B4S6R7; by sequence model)
- Proteus mirabilis (strain HI4320): rsmH, Ribosomal RNA small subunit methyltransferase H (B4F119; by sequence model)
- Protochlamydia amoebophila (strain UWE25): rsmH, Ribosomal RNA small subunit methyltransferase H (Q6MEG4; by sequence model)
- Pseudarthrobacter chlorophenolicus (strain ATCC 700700 / DSM 12829 / CIP 107037 / JCM 12360 / KCTC 9906 / NCIMB 13794 / A6) (Arthrobacter chlorophenolicus): rsmH, Ribosomal RNA small subunit methyltransferase H (B8HGW2; by sequence model)
- Pseudoalteromonas atlantica (strain T6c / ATCC BAA-1087): rsmH, Ribosomal RNA small subunit methyltransferase H (Q15Q09; by sequence model)
- Pseudoalteromonas translucida (strain TAC 125): rsmH, Ribosomal RNA small subunit methyltransferase H (Q3IFZ6; by sequence model)
- Pseudomonas aeruginosa (strain ATCC 15692 / DSM 22644 / CIP 104116 / JCM 14847 / LMG 12228 / 1C / PRS 101 / PAO1): rsmH, Ribosomal RNA small subunit methyltransferase H (Q9HVZ5; by sequence model)
- Pseudomonas aeruginosa (strain LESB58): rsmH, Ribosomal RNA small subunit methyltransferase H (B7UZJ8; by sequence model)
- Pseudomonas aeruginosa (strain UCBPP-PA14): rsmH, Ribosomal RNA small subunit methyltransferase H (Q02H20; by sequence model)
- Pseudomonas entomophila (strain DSM 28517 / CCUG 61470 / CECT 7985 / L48): rsmH, Ribosomal RNA small subunit methyltransferase H (Q1I5B0; by sequence model)
- Pseudomonas fluorescens (strain ATCC BAA-477 / NRRL B-23932 / Pf-5): rsmH, Ribosomal RNA small subunit methyltransferase H (Q4K6I5; by sequence model)
- Pseudomonas fluorescens (strain Pf0-1): rsmH, Ribosomal RNA small subunit methyltransferase H (Q3K736; by sequence model)
- Pseudomonas fluorescens (strain SBW25): rsmH, Ribosomal RNA small subunit methyltransferase H (C3KCS2; by sequence model)
- Pseudomonas paraeruginosa (strain DSM 24068 / PA7) (Pseudomonas aeruginosa (strain PA7)): rsmH, Ribosomal RNA small subunit methyltransferase H (A6VB93; by sequence model)
- Pseudomonas putida (strain ATCC 47054 / DSM 6125 / CFBP 8728 / NCIMB 11950 / KT2440): rsmH, Ribosomal RNA small subunit methyltransferase H (Q88N84; by sequence model)
- Pseudomonas putida (strain ATCC 700007 / DSM 6899 / JCM 31910 / BCRC 17059 / LMG 24140 / F1): rsmH, Ribosomal RNA small subunit methyltransferase H (A5W8Q8; by sequence model)
- Pseudomonas putida (strain GB-1): rsmH, Ribosomal RNA small subunit methyltransferase H (B0KFT4; by sequence model)
- Pseudomonas putida (strain W619): rsmH, Ribosomal RNA small subunit methyltransferase H (B1J1Y2; by sequence model)
- Pseudomonas savastanoi pv. phaseolicola (strain 1448A / Race 6) (Pseudomonas syringae pv. phaseolicola (strain 1448A / Race 6)): rsmH, Ribosomal RNA small subunit methyltransferase H (Q48EF0; by sequence model)
- Pseudomonas syringae pv. syringae (strain B728a): rsmH, Ribosomal RNA small subunit methyltransferase H (Q4ZNY2; by sequence model)
- Pseudomonas syringae pv. tomato (strain ATCC BAA-871 / DC3000): rsmH, Ribosomal RNA small subunit methyltransferase H (Q87WX7; by sequence model)
- Pseudothermotoga lettingae (strain ATCC BAA-301 / DSM 14385 / NBRC 107922 / TMO) (Thermotoga lettingae): rsmH, Ribosomal RNA small subunit methyltransferase H (A8F758; by sequence model)
- Psychrobacter arcticus (strain DSM 17307 / VKM B-2377 / 273-4): rsmH, Ribosomal RNA small subunit methyltransferase H (Q4FQ05; by sequence model)
- Psychrobacter cryohalolentis (strain ATCC BAA-1226 / DSM 17306 / VKM B-2378 / K5): rsmH, Ribosomal RNA small subunit methyltransferase H (Q1Q846; by sequence model)
- Psychrobacter sp. (strain PRwf-1): rsmH, Ribosomal RNA small subunit methyltransferase H (A5WBQ1; by sequence model)
- Psychromonas ingrahamii (strain DSM 17664 / CCUG 51855 / 37): rsmH, Ribosomal RNA small subunit methyltransferase H (A1SU11; by sequence model)
- Ralstonia nicotianae (strain ATCC BAA-1114 / GMI1000) (Ralstonia solanacearum): rsmH, Ribosomal RNA small subunit methyltransferase H (Q8XVH9; by sequence model)
- Ralstonia pickettii (strain 12D): rsmH, Ribosomal RNA small subunit methyltransferase H (C6BEJ1; by sequence model)
- Ralstonia pickettii (strain 12J): rsmH, Ribosomal RNA small subunit methyltransferase H (B2UCY5; by sequence model)
- Renibacterium salmoninarum (strain ATCC 33209 / DSM 20767 / JCM 11484 / NBRC 15589 / NCIMB 2235): rsmH, Ribosomal RNA small subunit methyltransferase H (A9WRE6; by sequence model)
- Rhizobium etli (strain ATCC 51251 / DSM 11541 / JCM 21823 / NBRC 15573 / CFN 42): rsmH, Ribosomal RNA small subunit methyltransferase H (Q2K6B3; by sequence model)
- Rhizobium etli (strain CIAT 652): rsmH, Ribosomal RNA small subunit methyltransferase H (B3PTW8; by sequence model)
- Rhizobium johnstonii (strain DSM 114642 / LMG 32736 / 3841) (Rhizobium leguminosarum bv. viciae): rsmH, Ribosomal RNA small subunit methyltransferase H (Q1ME25; by sequence model)
- Rhizobium leguminosarum bv. trifolii (strain WSM1325): rsmH, Ribosomal RNA small subunit methyltransferase H (C6ARU7; by sequence model)
- Rhizobium leguminosarum bv. trifolii (strain WSM2304): rsmH, Ribosomal RNA small subunit methyltransferase H (B5ZWK2; by sequence model)
- Rhizobium meliloti (strain 1021) (Ensifer meliloti) (Sinorhizobium meliloti): rsmH, Ribosomal RNA small subunit methyltransferase H (Q92NL4; by sequence model)
- Rhizobium rhizogenes (strain K84 / ATCC BAA-868) (Agrobacterium radiobacter): rsmH, Ribosomal RNA small subunit methyltransferase H (B9JH59; by sequence model)
- Rhizorhabdus wittichii (strain DSM 6014 / CCUG 31198 / JCM 15750 / NBRC 105917 / EY 4224 / RW1) (Sphingomonas wittichii): rsmH, Ribosomal RNA small subunit methyltransferase H (A5VDD4; by sequence model)
- Rhodococcus erythropolis (strain PR4 / NBRC 100887): rsmH, Ribosomal RNA small subunit methyltransferase H (C1A0Y3; by sequence model)
- Rhodococcus jostii (strain RHA1): rsmH, Ribosomal RNA small subunit methyltransferase H (Q0SHR3; by sequence model)
- Rhodococcus opacus (strain B4): rsmH, Ribosomal RNA small subunit methyltransferase H (C1AU63; by sequence model)
- Rhodopirellula baltica (strain DSM 10527 / NCIMB 13988 / SH1): rsmH, Ribosomal RNA small subunit methyltransferase H (Q7UFX8; by sequence model)
- Rhodopseudomonas palustris (strain ATCC BAA-98 / CGA009): rsmH, Ribosomal RNA small subunit methyltransferase H (P60398; by sequence model)
- Rhodopseudomonas palustris (strain BisA53): rsmH, Ribosomal RNA small subunit methyltransferase H (Q07PU1; by sequence model)
- Rhodopseudomonas palustris (strain BisB18): rsmH, Ribosomal RNA small subunit methyltransferase H (Q216E6; by sequence model)
- Rhodopseudomonas palustris (strain BisB5): rsmH, Ribosomal RNA small subunit methyltransferase H (Q133W3; by sequence model)
- Rhodopseudomonas palustris (strain HaA2): rsmH, Ribosomal RNA small subunit methyltransferase H (Q2IYL6; by sequence model)
- Rhodopseudomonas palustris (strain TIE-1): rsmH, Ribosomal RNA small subunit methyltransferase H (B3QFN9; by sequence model)
- Rhodospirillum centenum (strain ATCC 51521 / SW): rsmH, Ribosomal RNA small subunit methyltransferase H (B6IRH0; by sequence model)
- Rhodospirillum rubrum (strain ATCC 11170 / ATH 1.1.1 / DSM 467 / LMG 4362 / NCIMB 8255 / S1): rsmH, Ribosomal RNA small subunit methyltransferase H (Q2RVT6; by sequence model)
- Rickettsia africae (strain ESF-5): rsmH, Ribosomal RNA small subunit methyltransferase H (C3PNZ9; by sequence model)
- Rickettsia akari (strain Hartford): rsmH, Ribosomal RNA small subunit methyltransferase H (A8GP28; by sequence model)
- Rickettsia bellii (strain OSU 85-389): rsmH, Ribosomal RNA small subunit methyltransferase H (A8GVV6; by sequence model)
- Rickettsia bellii (strain RML369-C): rsmH, Ribosomal RNA small subunit methyltransferase H (Q1RJ43; by sequence model)
- Rickettsia canadensis (strain McKiel): rsmH, Ribosomal RNA small subunit methyltransferase H (A8EYC5; by sequence model)
- Rickettsia conorii (strain ATCC VR-613 / Malish 7): rsmH, Ribosomal RNA small subunit methyltransferase H (Q92HB4; by sequence model)
- Rickettsia felis (strain ATCC VR-1525 / URRWXCal2) (Rickettsia azadi): rsmH, Ribosomal RNA small subunit methyltransferase H (Q4UL18; by sequence model)
- Rickettsia massiliae (strain Mtu5): rsmH, Ribosomal RNA small subunit methyltransferase H (A8F247; by sequence model)
- Rickettsia peacockii (strain Rustic): rsmH, Ribosomal RNA small subunit methyltransferase H (C4K1M0; by sequence model)
- Rickettsia prowazekii (strain Madrid E): rsmH, Ribosomal RNA small subunit methyltransferase H (Q9ZCY2; by sequence model)
- Rickettsia rickettsii (strain Iowa): rsmH, Ribosomal RNA small subunit methyltransferase H (B0BYA0; by sequence model)
- Rickettsia rickettsii (strain Sheila Smith): rsmH, Ribosomal RNA small subunit methyltransferase H (A8GSS6; by sequence model)
- Rickettsia typhi (strain ATCC VR-144 / Wilmington): rsmH, Ribosomal RNA small subunit methyltransferase H (Q68WG7; by sequence model)
- Rippkaea orientalis (strain PCC 8801 / RF-1) (Cyanothece sp. (strain PCC 8801)): rsmH, Ribosomal RNA small subunit methyltransferase H (B7K639; by sequence model)
